Organism: Homo sapiens

Regulation collected from pathway and interaction resources:
- BRCA1 (Breast cancer type 1 susceptibility protein) regulates transcription of [this gene product] [TransmiR; PMID 22936386]
- EGR1 (Early growth response protein 1) regulates transcription of [this gene product] [TransmiR; PMID 20811575]
- KDM5B (Lysine-specific demethylase 5B) represses transcription of [this gene product] [TransmiR; PMID 21969366]
- RELA (Transcription factor p65) induces transcription of [this gene product] [TransmiR; PMID 25601191]

Target: hsa-miR-99b-3p
Identifier: MIMAT0004678